# ACHE (G4) homotetramer

Organism: Homo sapiens
Source: CORUM
Cell line: human brain (caudate nucleus)
Purification: western blot; comigration in gel electrophoresis; autoradiography
Reference: PMID 3585324

Acetylcholinesterase (AChE; EC 3.1.1.7) has been identified in different tissues of a variety of vertebrate and invertebrate species, and has been shown to occur in multiple molecular forms. Globular forms of AChE occur e.g. in cells involved in cholinergic neurotransmission, but are also found in a variety of other neuronal and some non-neuronal cells as well. The globular forms of AChE may be subdivided into two groups, namely soluble and detergent-soluble AChE (PMID: 3585324). There are three globular forms, which are monomers (G1;4S), dimers (G2; 6S) and tetramers (G4; 10S) of the catalytic subunits, and three asymmetric tailed form, containing one, two or three tetramers (A4; 9S; A8; 13S; A12; 16S).

Subunits (1):
- ACHE (acetylcholinesterase (Yt blood group)): Acetylcholinesterase; 4 copies

Synonyms: ACHE (homotetrameric globular form)
Functions: acetylcholinesterase activity; protein tetramerization
Drugs: Physostigmine inhibits G4 and G1 forms with similar potency. Unlike donepezil and galantamine that selectively inhibit acetylcholinesterase (AChE; EC 3.1.1.7), rivastigmine is a unique cholinesterase inhibitor with both AChE and butyrylcholinesterase (BuChE; EC 3.1.1.8) inhibitory activity. Rivastigmine is a pseudo-irreversible, carbamate-type, brain-selective inhibitor (PMID: 28458525). Huperzine A preferentially inhibited tetrameric acetylcholinesterase (G4 form), while tacrine and rivastigmine preferentially inhibited monomeric acetylcholinesterase (G1 form). Donepezil showed pronounced selectivity for G1 acetylcholinesterase in striatum and hippocampus, but not in cortex (PMID: 12445575). Tacrine can disrupt the proper trafficking of proline-rich membrane anchor-linked tetrameric acetylcholinesterase (AChE) in the endoplasmic reticulum (ER). The exposure of tacrine in cells expressing AChE, e.g., neurons, caused an accumulation of the misfolded AChE in the ER. This misfolded enzyme was not able to transport to the Golgi/plasma membrane, which subsequently induced ER stress and its downstream signaling cascade of unfolded protein response (PMID: 34531295, 34880083). Tacrine was withdrawn from the market in 2013 due to its hepatotoxicity (PMID: 31311169).
